MNXR204971: reaction in the MetaNetX namespace

Reaction: Iminoglycine + H2O2 = glycine + O2
Mass and charge balanced.
Compounds:
- Iminoglycine (MNXM1560630; vmhM:imogly), C2H3NO2, charge 0, SMILES [H]/N=C\C(=O)O
- H2O2 (MNXM732620; chebi:16240), H2O2, charge 0, SMILES [H]OO[H]
- glycine (MNXM29; chebi:57305), C2H5NO2, charge 0, SMILES [NH3+]CC(=O)[O-]
- O2 (MNXM735438; chebi:15379), O2, charge 0, SMILES O=O

The same reaction in each source database:
- VMH GLYO: O2 + Glycine => Hydrogen peroxide + Iminoglycine
